probable oxidoreductase (PA1266)

Organism: Pseudomonas aeruginosa PAO1
General function: oxidation-reduction process, 4-hydroxyproline catabolic process
Specific function: oxidoreductase activity

Gene Ontology:
Function: oxidoreductase activity
Process: oxidation-reduction process; 4-hydroxyproline catabolic process